Pathway figure: Proteomics Analysis of Ovarian Cancer Cell Lines and Tissues Reveals Drug Resistance-associated Proteins
Paper: Proteomics Analysis of Ovarian Cancer Cell Lines and Tissues Reveals Drug Resistance-associated Proteins. ISA N. CRUZ*, et al. Cancer Genomics Proteomics. 2017 Jan-Feb;14(1):35-52. PMC5267499, Figure 1
Automatic matches of the figure's words to Homo sapiens gene names (unchecked): BAD, MTOR, POR, OAP, UNG, SRA1, TES

Caption: . Pathway analysis result in of PEO1TaxR (top) and PEO1CarbR (bottom) cell lines. Red: Up-regulated proteins; Green: down-regulated proteins.
